Curated model of A. baumannii ATCC 19606 (BioModels MODEL2406250008): Cysteine and methionine metabolism; rn01100 Metabolic pathways; rn01110 Biosynthesis of secondary metabolites; rn01230 Biosynthesis of amino acids
Organism: Acinetobacter baumannii ATCC 19606 = CIP 70.34 = JCM 6841
3 reactions and 3 genes.

reaction | equation | compartment | EC | gene rule | PMID
L-cystathionine L-homocysteine-lyase (deaminating | L-Cystathionine + H2O → L-Homocysteine + Pyruvate + Ammonia | cytoplasm | 4.4.1.8 | PROKKA_01559 | -
5-Methyltetrahydropteroyltri-L-glutamate:L-homocysteine S-methyltransferase | 5-Methyltetrahydropteroyltri-L-glutamate + L-Homocysteine → Tetrahydropteroyltri-L-glutamate + L-Methionine | cytoplasm | 2.1.1.14 | PROKKA_00463 | -
ATP:L-methionine S-adenosyltransferase | L-Methionine + ATP + H2O → Diphosphate + Orthophosphate + S-Adenosyl-L-methionine | cytoplasm | 2.5.1.6 | PROKKA_03139 | -

Genes: PROKKA_03139, PROKKA_01559, PROKKA_00463